RHEA:72923: proatranorin II + reduced [NADPH--hemoprotein reductase] + O2 = proatranorin III + oxidized [NADPH--hemoprotein reductase] + 2 H2O + H(+)

Left side:
- proatranorin II: CHEBI:192549; formula C18H17O8, charge -1; SMILES Cc1cc(OC(=O)c2c(C)cc(O)c(CO)c2O)c(C)c(O)c1C(=O)[O-]
- reduced [NADPH--hemoprotein reductase]: GENERIC:11964; reactive part FMNH2 (CHEBI:57618)
- O2 [dioxygen]: CHEBI:15379; formula O2, charge 0; SMILES O=O
Right side:
- proatranorin III: CHEBI:192550; formula C18H15O8, charge -1; SMILES Cc1cc(OC(=O)c2c(C)cc(O)c(C=O)c2O)c(C)c(O)c1C(=O)[O-]
- oxidized [NADPH--hemoprotein reductase]: GENERIC:11965; reactive part FMN (CHEBI:58210)
- H(+) [hydron]: CHEBI:15378; formula H, charge 1; SMILES [H+]
- 2 x H2O [water]: CHEBI:15377; formula H2O, charge 0; SMILES O
Reaction SMILES (left to right): CC1=CC(OC(=O)C2=C(O)C(CO)=C(O)C=C2C)=C(C)C(O)=C1C(=O)[O-].CC1=C(C)C=C2C(=C1)NC1=C(NC(=O)NC1=O)N2C[C@H](O)[C@H](O)[C@H](O)COP(=O)([O-])[O-].O=O>>CC1=CC(OC(=O)C2=C(O)C(C=O)=C(O)C=C2C)=C(C)C(O)=C1C(=O)[O-].CC1=C(C)C=C2C(=C1)/N=C1/C(=O)[N-]C(=O)N=C1N2C[C@H](O)[C@H](O)[C@H](O)COP(=O)([O-])[O-].[H]O[H].[H]O[H].[H+]
Status: approved, chemically balanced.
Cross-references: MetaCyc RXN-22768

Enzymes curated in Swiss-Prot (1 proteins, 1 organisms):
- Stereocaulon alpinum (Alpine snow lichen) (Stereocaulon paschale var. alpinum): atr2, Cytochrome P450 monooxygenase atr2 (A0A8F4SN83; physiological direction left-to-right; experimental; PMID:34154413)

Literature: PMID:34154413
